Reaction: 1gLIPIDS2 [side 1] = BIOMASS [side 1] + 0.00262322198280426 1,2-diacyl-3-O-(beta-D-glucopyranosyl-(1->6)-O-beta-D-glucopyranosyl)-sn-glycerol [side 1] + 0.00114134054982119 Lipoteichoic acid [side 2] + 0.00286984353246381 Cardiolipin (MRSA) [side 1] + 0.0109370901007626 1,2-diacyl-sn-glycerol 3-phosphate (MRSA) [side 1] + 0.0212090493892501 L-1-phosphatidyl-sn-glycerol (MRSA) [side 1] + 0.00236326444528039 2-O-D-alanyl-1-O-phosphatidylglycerolysine [side 1] + 0.00493631043718319 menaquinone-7 [side 1]
Not balanced or not checked. Transport between compartments.
Compounds:
- 1gLIPIDS2 (MNXM1091666; biggM:1gLIPIDS2)
- BIOMASS (BIOMASS; mnx:BIOMASS)
- 1,2-diacyl-3-O-(beta-D-glucopyranosyl-(1->6)-O-beta-D-glucopyranosyl)-sn-glycerol (MNXM1091754; biggM:3g12dgr_MRSA)
- Lipoteichoic acid (MNXM1092216; biggM:LTA_MRSA)
- Cardiolipin (MRSA) (MNXM1092718; biggM:clpn_MRSA)
- 1,2-diacyl-sn-glycerol 3-phosphate (MRSA) (MNXM1092762; biggM:dag_MRSA)
- L-1-phosphatidyl-sn-glycerol (MRSA) (MNXM1093948; biggM:pg_MRSA)
- 2-O-D-alanyl-1-O-phosphatidylglycerolysine (MNXM1093952; biggM:pglys_MRSA)
- menaquinone-7 (MNXM12236; chebi:44245), C46H64O2, charge 0, SMILES CC(C)=CCC/C(C)=C/CC/C(C)=C/CC/C(C)=C/CC/C(C)=C/CC/C(C)=C/CC/C(C)=C/CC1=C(C)C(=O)C2=CC=CC=C2C1=O

The same reaction in each source database:
- BiGG: 1gLIPIDS2 [cytosol] = BIOMASS [cytosol] + 0.00493631043718319 Menaquinone 7 C46H64O2 [cytosol] + 0.00262322198280426 1,2-diacyl-3-O-(beta-D-glucopyranosyl-(1->6)-O-beta-D-glucopyranosyl)-sn-glycerol [cytosol] + 0.00114134054982119 Lipoteichoic acid [w] + 0.00286984353246381 Cardiolipin (MRSA); bisphosphatidylglycerol [cytosol] + 0.0109370901007626 1,2-diacyl-sn-glycerol 3-phosphate (MRSA) [cytosol] + 0.0212090493892501 L-1-phosphatidyl-sn-glycerol (MRSA) [cytosol] + 0.00236326444528039 2-O-D-alanyl-1-O-phosphatidylglycerolysine [cytosol]

Names: BIOMASS LIPIDS wild type

Source identifiers: BiGG BIOMASS_LIPIDS_wild_type
MetaNetX MNXR154878
